Pathway figure: Hyperglycaemia may affect ten-eleven translocation (TET) and Jumonji C (JmjC) activity by altering Fe2+ availability
Paper: Dysregulation of 2-oxoglutarate-dependent dioxygenases by hyperglycaemia: does this link diabetes and vascular disease?. Hannah L. H. Green, et al. Clin Epigenetics. 2020;12:59. PMC7189706, F4

Caption: Hyperglycaemia may affect ten-eleven translocation (TET) and Jumonji C (JmjC) activity by altering Fe2+ availability. a Hyperglycaemia increases flux through the polyol pathway, which consumes reduced nicotinamide adenine dinucleotide phosphate (NADPH). Reduced glutathione (GSH) and vitamin C levels may decrease as a result, decreasing the regeneration of Fe2+ which is required by TET and JmjC enzymes. Increased generation of reactive oxygen species (ROS) in hyperglycaemia may also affect Fe2+ regeneration. b An increase in cyclic adenosine monophosphate (cAMP) levels in hyperglycaemia may increase the intracellular labile Fe2+ pool and thus increase TET and JmjC activity. Abbreviations: glucose-6-phosphate (G6P), fructose-6-phosphate (F6P), Fructose-1,6-bisphosphate (F1,6P2), glyceraldehyde-3-phosphate (G3P), 1,3-bisphosphoglycerate (1,3 BPG)
